MNXR133860: reaction in the MetaNetX namespace

Reaction: D-2-Hydroxycaproate + NADP(+) = 2-oxohexanoate + NADPH
Not balanced or not checked.
Compounds:
- D-2-Hydroxycaproate (MNXM167518; sabiorkM:23474)
- NADP(+) (MNXM5; chebi:58349), C21H25N7O17P3, charge -3, SMILES NC(=O)C1=CC=C[N+]([C@@H]2O[C@H](COP(=O)([O-])OP(=O)([O-])OC[C@H]3O[C@@H](N4C=NC5=C4N=CN=C5N)[C@H](OP(=O)([O-])[O-])[C@@H]3O)[C@@H](O)[C@H]2O)=C1
- 2-oxohexanoate (MNXM3161; chebi:35177), C6H9O3, charge -1, SMILES CCCCC(=O)C(=O)[O-]
- NADPH (MNXM738702; chebi:57783), C21H26N7O17P3, charge -4, SMILES NC(=O)C1=CN([C@@H]2O[C@H](COP(=O)([O-])OP(=O)([O-])OC[C@H]3O[C@@H](N4C=NC5=C4N=CN=C5N)[C@H](OP(=O)([O-])[O-])[C@@H]3O)[C@@H](O)[C@H]2O)C=CC1
EC numbers: 1.1.1

The same reaction in each source database:
- SABIO-RK 9632: H+ + NADPH + 2-Oxohexanoate = NADP+ + D-2-Hydroxycaproate
